SLC11A2 (solute carrier family 11 (proton-coupled divalent metal ion transporters), member 2)
Signalling relations curated in SPIKE. Organism: Homo sapiens.

- Upstream: MYC activates (+) SLC11A2 by transcription regulation. MYC putative target genes [Zeller 2006, PMID 17093053]
- Interacts with: PSAP (IP) [PMID 16713569]